Pathway figure: Global analysis of common bean multidrug and toxic compound extrusion transporters (PvMATEs): PvMATE8 and pinto bean seed coat darkening
Paper: Global analysis of common bean multidrug and toxic compound extrusion transporters (PvMATEs): PvMATE8 and pinto bean seed coat darkening. Nishat S. Islam, et al. Front Plant Sci. 2022;13:1046597. PMC9686396, F1

Caption: Simplified model of the flavonoid biosynthetic pathway leading to the synthesis of proanthocyanidins (PAs) in pinto bean. Dashed line indicates multiple steps, end products are highlighted in green, and late PA biosynthetic gene encoded enzymes are highlighted in blue. 4Cl, 4-coumarate-CoA ligase; ANR, anthocyanidin reductase; ANS, anthocyanidin synthase; C4H, cinnamate-4-hydroxylase; CHI, chalcone isomerase; CHS, chalcone synthase; DFR, dihydroflavonol reductase; F3’5’H, flavonoid 3′,5′-hydroxylase; F3’H, flavonoid 3′-hydroxylase; F3H, flavanone 3-hydroxylase; FLS, flavonol synthase; LAR, leucoanthocyanidin reductase; MATE, multidrug and toxic compound extrusion protein; PAL, phenylalanine ammonia lyase; UGT, UDP-glucosyltransferase.
